Organism: Variola virus human/India/Ind3/1967
Specific function: Scaffold protein which forms a transitory spherical honeycomb lattice providing curvature and rigidity to the convex membrane of crescent and immature virions (IV). This association occurs concomitantly with viral membrane formation. Targeted by the drug rifampicin, which prevents the formation of this lattice, and hence virus morphogenesis. In the presence of rifampicin, irregularly shaped membranes that lack the honeycomb layer accumulate around areas of electron-dense viroplasm. This layer is lost from virions during maturation from IV to mature virion (MV), through the proteolysis of A17 N-terminus (By similarity).
Domains: Pox_Rif (PF03340)

Associated metabolites
Rifampicin

Gene Ontology
Biological process: response to antibiotic
Cellular component: membrane

References
PMID 8384129

Protein: Scaffold protein D13 (gene (REFSEQ) VARIOLA VIRUS; HYPOTHETICAL PROTEIN, UniProt P0DSP6, HMDBP14179); also called 62 kDa protein, Rifampicin resistance protein